Category: slc
Organism: Homo sapiens
Source: Surfaceome, functional category of intercellular communication
Parent category: transporter

Members (241):
MFSD14A, MFSD8, NIPAL1, NIPAL2, NIPAL3, NIPAL4, RHAG, RHCG, SLC10A1, SLC10A2, SLC10A3, SLC10A4, SLC10A5, SLC10A6, SLC11A1, SLC11A2, SLC12A1, SLC12A2, SLC12A3, SLC12A4, SLC12A5, SLC12A6, SLC12A7, SLC12A8, SLC12A9, SLC13A1, SLC13A2, SLC13A3, SLC13A4, SLC14A1, SLC14A2, SLC15A1, SLC15A2, SLC15A3, SLC15A4, SLC16A1, SLC16A12, SLC16A4, SLC16A5, SLC16A6, SLC16A7, SLC16A8, SLC17A1, SLC17A5, SLC17A6, SLC17A7, SLC17A8, SLC17A9, SLC18A1, SLC18A2
SLC18A3, SLC19A1, SLC19A2, SLC19A3, SLC1A1, SLC1A2, SLC1A3, SLC1A4, SLC1A5, SLC1A6, SLC1A7, SLC20A2, SLC22A1, SLC22A11, SLC22A12, SLC22A13, SLC22A14, SLC22A15, SLC22A16, SLC22A17, SLC22A2, SLC22A20P, SLC22A23, SLC22A25, SLC22A3, SLC22A4, SLC22A5, SLC22A6, SLC22A7, SLC22A8, SLC22A9, SLC23A1, SLC23A2, SLC24A2, SLC24A3, SLC24A4, SLC24A5, SLC26A1, SLC26A2, SLC26A3, SLC26A4, SLC26A5, SLC26A6, SLC26A8, SLC26A9, SLC28A1, SLC28A2, SLC28A3, SLC29A1, SLC29A2
SLC29A3, SLC29A4, SLC2A1, SLC2A10, SLC2A11, SLC2A12, SLC2A13, SLC2A14, SLC2A2, SLC2A3, SLC2A4, SLC2A5, SLC2A6, SLC2A7, SLC2A8, SLC2A9, SLC30A1, SLC31A1, SLC32A1, SLC33A1, SLC34A1, SLC34A2, SLC34A3, SLC35A5, SLC35F4, SLC36A1, SLC36A2, SLC36A3, SLC36A4, SLC37A1, SLC37A2, SLC37A3, SLC37A4, SLC38A1, SLC38A11, SLC38A2, SLC38A4, SLC38A5, SLC38A8, SLC38A9, SLC39A10, SLC39A12, SLC39A2, SLC39A4, SLC39A5, SLC39A6, SLC39A8, SLC39A9, SLC3A1, SLC3A2
SLC40A1, SLC41A1, SLC41A2, SLC41A3, SLC43A1, SLC43A2, SLC43A3, SLC44A1, SLC44A2, SLC44A3, SLC44A4, SLC44A5, SLC45A2, SLC45A4, SLC46A1, SLC46A2, SLC46A3, SLC4A1, SLC4A10, SLC4A4, SLC4A5, SLC4A7, SLC4A8, SLC5A1, SLC5A10, SLC5A11, SLC5A12, SLC5A2, SLC5A3, SLC5A4, SLC5A5, SLC5A6, SLC5A7, SLC5A8, SLC5A9, SLC6A1, SLC6A11, SLC6A12, SLC6A13, SLC6A14, SLC6A15, SLC6A16, SLC6A17, SLC6A18, SLC6A19, SLC6A2, SLC6A20, SLC6A3, SLC6A4, SLC6A5
SLC6A6, SLC6A7, SLC6A8, SLC6A9, SLC7A1, SLC7A10, SLC7A14, SLC7A2, SLC7A3, SLC7A4, SLC7A5, SLC7A6, SLC7A9, SLC8A1, SLC8A2, SLC8A3, SLC8B1, SLC9A1, SLC9A2, SLC9A3, SLC9A6, SLC9A7, SLCO1A2, SLCO1B1, SLCO1B3, SLCO1B7, SLCO1C1, SLCO2A1, SLCO2B1, SLCO3A1, SLCO4A1, SLCO4C1, SLCO5A1, SLCO6A1, SPNS2, SPNS3, SV2A, SV2B, SV2C, SVOPL, TMEM104